CK1 in Hippo signaling in vertebrates
The CK1 Family: Contribution to Cellular Stress Response and Its Role in Carcinogenesis. Uwe Knippschild, et al. Front Oncol. 2014;4:96. PMC4032983, F8

CK1 in Hippo signaling in vertebrates. (A) In absence of growth suppressive signals YAP/TAZ promotes tissue growth and differentiation by regulating the activity of different transcription factors in the nucleus, including SMADs and TEADs. (B) Cell-density activated pathway regulation is controlled by multiple upstream branches by activating the core kinase cassette that represses YAP/TAZ driven gene transcription, either by degradation of TAP/TAZ or by forming physical complexes, preventing its nuclear access. Initially, MST1/2 is activated by various components and phosphorylates LATS1/2 (1), which in turn phosphorylates TAP/TAZ on Ser-311 or Ser-381 (2a). This phosphorylation primes YAP/TAZ for further phosphorylation by CK1δ/ε (3a) and consequent recruitment of and ubiquitination by β-TrCP (4a), priming YAP/TAZ for degradation (5a). However, LATS1/2 driven phosphorylation of TAP/TAZ on Ser-127 (2b) leads to the formation of 14-3-3-YAP/TAZ complexes, which accumulate in the cytoplasm preventing YAP/TAZ access to the nucleus (3b). Hippo pathway regulates Wnt/β-catenin signaling by inhibition of DVL, either by MST1/2-mediated prevention of CK1ε-dependent phosphorylation of DVL, or by direct inhibition of DVL by YAP/TAZ. ABCP: apicobasal cell polarity protein.

Text mining of the figure suggests these Homo sapiens genes: CDH1, NF2, MST1, LATS1, LATS2, CTNNB1
